Operon: yhcB
Organism: Escherichia coli K-12 MG1655
Source: RegulonDB 14.5
Location: 3380191-3380589, forward strand
Promoter sequences: the transcription start is the capital letter

Genes in order:
1. yhcB (b3233): inner membrane protein YhcB

Transcription units:
- yhcB, from promoter yhcBp, start -9 from yhcB, sequence cataatcagccgcaggcatggagcctgaagccaacaccctacggaaacaaaagacaacggGagatgttcatgacctgggaa; repressed by SdsR. Weak evidence.
